Organism: Polynucleobacter asymbioticus (strain DSM 18221 / CIP 109841 / QLW-P1DMWA-1) (Polynucleobacter necessarius subsp. asymbioticus)

Sub-pathway: CTP from UDP
Step 2 of 2: CTP synthase, gene pyrG (Pnuc_0945), UniProt A4SXE7, EC 6.3.4.2
  UTP + L-glutamine + ATP + H2O = CTP + L-glutamate + ADP + phosphate + 2 H(+) [RHEA:26426]
  L-glutamine + H2O = L-glutamate + NH4(+) [RHEA:15889]
  UTP + NH4(+) + ATP = CTP + ADP + phosphate + 2 H(+) [RHEA:16597]
  Regulation: Allosterically activated by GTP, when glutamine is the substrate; GTP has no effect on the reaction when ammonia is the substrate. The allosteric effector GTP functions by stabilizing the protein conformation that binds the tetrahedral intermediate(s) formed during glutamine hydrolysis. Inhibited by the product CTP, via allosteric rather than competitive inhibition.
  Function: Catalyzes the ATP-dependent amination of UTP to CTP with either L-glutamine or ammonia as the source of nitrogen. Regulates intracellular CTP levels through interactions with the four ribonucleotide triphosphates.
  Evidence for the pathway: by sequence model

Pathway: CTP biosynthesis via de novo pathway (pyrimidine metabolism) in Polynucleobacter asymbioticus (strain DSM 18221 / CIP 109841 / QLW-P1DMWA-1) (Polynucleobacter necessarius subsp. asymbioticus).
